Morphine tolerance-related signaling pathways inside microglia
Microglia in morphine tolerance: cellular and molecular mechanisms and therapeutic potential. Xiangning Zhang, et al. Front Pharmacol. 2024;15(NA). PMC11635611, F2

Morphine tolerance-related signaling pathways inside microglia. This figure is a speculation of some of the signaling pathways inside microglia based on current research. P2X4R and P2X7R activate different downstream signals upon ATP stimulation. P2X4R releases BDNF, while P2X7R activates mitochondria and p38 MAPK to increase inflammatory cytokine release. Some receptors on microglia such as PDGFRβ, TLR4, and EGFR activate different signals downstream after some upstream stimulus. The TLR4/p38 MAPK/NF-κB signaling pathway was demonstrated early on in morphine tolerance, and p38 MAPK in this pathway is crosstalk, which has various upstream signals, not only under the regulation of TLR4. Both PDGFRβ and EGFR activate NF-κB through the MAPKs family and initiate transcription to increase the expression of inflammatory cytokines

Candidate Homo sapiens genes, from OCR of the figure and alias matching: BDNF, PDGFRB, TLR4, NLRP3, EGFR
